fluquinconazole
Rattus norvegicus, Comparative Toxicogenomics Database, MeSH C587323

Effects on cell and tissue processes:
- fluquinconazole results in increased DNA synthesis involved in DNA replication, in Hepatocytes, Cells, Cultured (PMID 32027962)
- NR1I3 gene mutant form inhibits the reaction [fluquinconazole results in increased DNA synthesis involved in DNA replication], in Hepatocytes, Cells, Cultured (PMID 32027962)
- fluquinconazole results in increased positive regulation of ATP biosynthetic process, in Microsomes, Liver (PMID 32027962)
